CTCF (CCCTC-binding factor) (part 2 of 4)
Homo sapiens, OmniPath curated transcription factor targets

Targets, with the resources that list them, continued:
- DNPH1: DoRothEA, ENCODE-proximal, HOCOMOCO, PAZAR
- DOK5: DoRothEA, ENCODE-proximal, PAZAR
- DOK7: DoRothEA, ENCODE-distal, PAZAR
- DOP1A: DoRothEA, ENCODE-proximal, PAZAR
- DPEP1: DoRothEA, ENCODE-distal, PAZAR
- DPEP3: DoRothEA, ENCODE-proximal, PAZAR
- DPF1: DoRothEA, ENCODE-proximal, PAZAR
- DPH7: DoRothEA, ENCODE-proximal, PAZAR
- DPP8: DoRothEA, ENCODE-proximal, PAZAR
- DPY19L1: DoRothEA, ENCODE-proximal, PAZAR
- DRAXIN: DoRothEA, PAZAR; PMID 21795385
- DSCR4: ENCODE-distal
- DSCR8: DoRothEA, ENCODE-distal, PAZAR
- DTL: DoRothEA, ENCODE-proximal, PAZAR
- DTWD2 (DTW motif tRNA-uridine aminocarboxypropyltransferase 2): DoRothEA, ENCODE-proximal, HOCOMOCO, PAZAR
- DTX4: DoRothEA, ENCODE-proximal, PAZAR
- DUSP11 (dual specificity phosphatase 11): DoRothEA, ENCODE-proximal, PAZAR
- DUSP23: DoRothEA, ENCODE-proximal, PAZAR
- DVL1: DoRothEA, HOCOMOCO, JASPAR, PAZAR; PMID 20219941, 21795385
- DYNC1H1: DoRothEA, ENCODE-distal, PAZAR
- DYNC1LI2 (dynein cytoplasmic 1 light intermediate chain 2): DoRothEA, ENCODE-proximal, PAZAR
- DYNLL1: DoRothEA, ENCODE-proximal, ORegAnno; PMID 22951020
- DYNLL2: ARACNe-GTEx, DoRothEA, ENCODE-distal, PAZAR
- EARS2: DoRothEA, ENCODE-proximal, HOCOMOCO, JASPAR, PAZAR
- EBF3: DoRothEA, ENCODE-distal, PAZAR
- EBI3: DoRothEA, ENCODE-distal, PAZAR
- ECE1: DoRothEA, ENCODE-distal, PAZAR, ReMap
- ECE2: DoRothEA, ENCODE-proximal, PAZAR
- EDAR: DoRothEA, ENCODE-proximal, PAZAR
- EDN1: DoRothEA, ENCODE-proximal, PAZAR
- EEF2K: DoRothEA, ENCODE-proximal, HOCOMOCO, JASPAR, PAZAR
- EFHD1: DoRothEA, ENCODE-proximal, PAZAR
- EFHD2 (EF-hand domain family member D2): DoRothEA, PAZAR; PMID 21795385
- EFNA4: DoRothEA, ENCODE-proximal, PAZAR
- EGLN2: DoRothEA, ENCODE-proximal, ORegAnno; PMID 22951020
- EGLN3: DoRothEA, ENCODE-distal, PAZAR, ReMap
- EHD1: DoRothEA, ENCODE-proximal, PAZAR
- EHD2: DoRothEA, ENCODE-proximal, HOCOMOCO, JASPAR, PAZAR
- EI24: DoRothEA, ENCODE-proximal, PAZAR
- EID2: DoRothEA, ENCODE-proximal, PAZAR
- EID2B: DoRothEA, ENCODE-proximal, PAZAR
- EIF1: DoRothEA, ENCODE-proximal, PAZAR
- EIF1B: DoRothEA, ENCODE-proximal, PAZAR
- EIF2B4: DoRothEA, ENCODE-proximal, PAZAR
- EIF2D (eukaryotic translation initiation factor 2D): DoRothEA, ENCODE-proximal, PAZAR
- EIF2S1: ENCODE-proximal
- EIF3B: DoRothEA, ENCODE-distal, PAZAR
- EIF3G: DoRothEA, ENCODE-proximal, PAZAR
- EIF5A: ENCODE-distal
- ELL3: ENCODE-proximal
- ELMO1: DoRothEA, ENCODE-proximal, PAZAR, ReMap
- ELMO3: ENCODE-proximal
- ELMOD2: DoRothEA, ENCODE-proximal, PAZAR
- ELN (elastin): DoRothEA, ENCODE-distal, HOCOMOCO, JASPAR, PAZAR
- ELOVL2: DoRothEA, ENCODE-proximal, HOCOMOCO, PAZAR
- ELP5: CollecTRI, DoRothEA, DoRothEA-A, ORegAnno, PAZAR; PMID 22951020
- EMC9: DoRothEA, ENCODE-proximal, PAZAR
- EML3: ENCODE-proximal
- ENDOG: DoRothEA, ENCODE-proximal, PAZAR
- ENKD1: DoRothEA, ENCODE-proximal, PAZAR
- ENO1: DoRothEA, PAZAR; PMID 21795385
- ENO3: DoRothEA, ENCODE-distal, PAZAR
- ENOSF1: DoRothEA, ENCODE-proximal, PAZAR
- ENPP3: DoRothEA, ENCODE-proximal, PAZAR
- EOLA2: DoRothEA, ENCODE-distal, PAZAR
- EPAS1: DoRothEA, ENCODE-distal, PAZAR, ReMap
- EPB41: DoRothEA, ENCODE-proximal, PAZAR
- EPB41L4B: DoRothEA, ENCODE-proximal, HOCOMOCO, JASPAR, PAZAR
- EPCIP-AS1: DoRothEA, ENCODE-proximal, PAZAR
- EPHA3: DoRothEA, ENCODE-distal, PAZAR
- EPHB1: CollecTRI, DoRothEA, DoRothEA-A, ENCODE-proximal, ORegAnno, PAZAR, ReMap; PMID 22951020
- EPHB3: ENCODE-proximal
- EPOP: ENCODE-proximal
- ERBB3: DoRothEA, ENCODE-distal, PAZAR
- ERCC4 (ERCC excision repair 4, endonuclease catalytic subunit): DoRothEA, ENCODE-proximal, PAZAR
- ERLIN2: ARACNe-GTEx, DoRothEA, ENCODE-proximal, PAZAR
- ERMN: DoRothEA, ENCODE-proximal, HOCOMOCO, JASPAR, PAZAR
- ERMP1: ARACNe-GTEx, DoRothEA, ENCODE-proximal, PAZAR
- ERRFI1: DoRothEA, PAZAR; PMID 21795385
- ESCO1: DoRothEA, ENCODE-proximal, HOCOMOCO, JASPAR, PAZAR
- ESM1: DoRothEA, ENCODE-distal, PAZAR
- ESPN: DoRothEA, ENCODE-distal, PAZAR; PMID 21795385
- ESR2: DoRothEA, ENCODE-proximal, HOCOMOCO, JASPAR, PAZAR
- ESS2: DoRothEA, ENCODE-proximal, PAZAR
- ETFB: DoRothEA, ENCODE-distal, PAZAR
- ETNK2: CollecTRI, DoRothEA, PAZAR, TRRUST; PMID 18632798
- EVL: DoRothEA, ENCODE-distal, PAZAR
- EXD1: DoRothEA, ENCODE-proximal, PAZAR
- EXOG: DoRothEA, ENCODE-proximal, PAZAR
- EXOSC6: DoRothEA, ENCODE-proximal, PAZAR
- EXT2: DoRothEA, ENCODE-proximal, PAZAR, ReMap
- EZH2: DoRothEA, ENCODE-distal, PAZAR
- FAAP20: DoRothEA, PAZAR; PMID 20219941, 21795385
- FABP3: ENCODE-distal
- FADS3 (fatty acid desaturase 3): DoRothEA, ENCODE-distal, PAZAR
- FAF2: DoRothEA, ENCODE-proximal, HOCOMOCO, JASPAR, PAZAR
- FAM131C: DoRothEA, ENCODE-proximal, PAZAR; PMID 21795385
- FAM133B: DoRothEA, ENCODE-proximal, PAZAR
- FAM13A: DoRothEA, ENCODE-distal, HOCOMOCO, JASPAR, PAZAR
- FAM162A: DoRothEA, ENCODE-proximal, PAZAR
- FAM201A: DoRothEA, ENCODE-proximal, PAZAR
- FAM220A: ARACNe-GTEx, DoRothEA, ENCODE-proximal, JASPAR, PAZAR
- FAM221A: DoRothEA, ENCODE-proximal, PAZAR
- FAM241B: DoRothEA, ENCODE-proximal, PAZAR
- FAM3B: DoRothEA, ENCODE-distal, PAZAR
- FAM3C: DoRothEA, ENCODE-proximal, HOCOMOCO, PAZAR
- FAM50B (family with sequence similarity 50 member B): DoRothEA, ENCODE-proximal, PAZAR
- FAM90A1: ENCODE-proximal
- FAM91A1: DoRothEA, ENCODE-proximal, PAZAR
- FANCA: DoRothEA, ENCODE-distal, PAZAR
- FANK1: DoRothEA, ENCODE-proximal, PAZAR
- FBLIM1: DoRothEA, PAZAR; PMID 21795385
- FBXL15: DoRothEA, ENCODE-distal, PAZAR
- FBXO2: DoRothEA, PAZAR; PMID 21795385
- FBXO34: DoRothEA, ENCODE-proximal, HOCOMOCO, JASPAR, PAZAR
- FBXO4: DoRothEA, ENCODE-proximal, PAZAR
- FBXO7: CollecTRI, DoRothEA, DoRothEA-A, ORegAnno, PAZAR; PMID 22951020
- FBXW5 (F-box and WD repeat domain containing 5): DoRothEA, ENCODE-proximal, PAZAR
- FBXW7 (F-box and WD repeat domain containing 7): DoRothEA, ENCODE-distal, PAZAR
- FCER2: ENCODE-distal
- FCHO2: DoRothEA, ENCODE-proximal, PAZAR
- FCHSD2: DoRothEA, ENCODE-proximal, PAZAR
- FCRL2: DoRothEA, ENCODE-distal, PAZAR
- FCRL5: DoRothEA, ENCODE-distal, PAZAR
- FDFT1: ENCODE-distal
- FDXACB1: DoRothEA, ENCODE-proximal, PAZAR
- FERMT1: DoRothEA, ENCODE-distal, PAZAR
- FGF17: DoRothEA, ORegAnno; PMID 22951020
- FGF21: ENCODE-distal
- FGFBP2: DoRothEA, ENCODE-proximal, HOCOMOCO, PAZAR
- FHAD1: DoRothEA, PAZAR, ReMap; PMID 21795385
- FIBCD1: DoRothEA, ENCODE-proximal, PAZAR
- FIBP: DoRothEA, ENCODE-proximal, PAZAR
- FITM1: ENCODE-distal
- FITM2: DoRothEA, ENCODE-proximal, PAZAR
- FKBP11: DoRothEA, ENCODE-proximal, PAZAR
- FLI1: DoRothEA, ENCODE-distal, PAZAR
- FLNB: DoRothEA, ENCODE-proximal, PAZAR
- FLRT3 (fibronectin leucine rich transmembrane protein 3): ENCODE-proximal
- FLT3LG: DoRothEA, ENCODE-proximal, HOCOMOCO, JASPAR, PAZAR
- FMNL1: DoRothEA, ENCODE-distal, PAZAR
- FMNL3: DoRothEA, ENCODE-proximal, PAZAR
- FMO5 (flavin containing dimethylaniline monoxygenase 5): DoRothEA, ENCODE-distal, PAZAR
- FN1: DoRothEA, ENCODE-distal, PAZAR
- FNBP1: DoRothEA, ENCODE-distal, PAZAR
- FNDC5: DoRothEA, ENCODE-proximal, HOCOMOCO, JASPAR, PAZAR
- FNTB: ENCODE-proximal
- FOXA1 (forkhead box A1): DoRothEA, ENCODE-proximal, PAZAR
- FOXC2: DoRothEA, ENCODE-proximal, PAZAR
- FOXD2: DoRothEA, ENCODE-proximal, PAZAR
- FOXF1: DoRothEA, ENCODE-distal, PAZAR
- FOXL1: DoRothEA, ENCODE-distal, PAZAR
- FOXS1: DoRothEA, ENCODE-proximal, PAZAR
- FRG1: DoRothEA, ENCODE-proximal, PAZAR
- FRMD6: DoRothEA, ENCODE-distal, HOCOMOCO, PAZAR
- FRS3: DoRothEA, ENCODE-proximal, PAZAR
- FTSJ3: ENCODE-proximal
- FUCA1 (alpha-L-fucosidase 1): DoRothEA, ENCODE-proximal, HOCOMOCO, PAZAR
- FUT3: ENCODE-distal
- FUT6: ENCODE-distal
- FUT7: ENCODE-proximal
- FUT8: DoRothEA, ENCODE-distal, PAZAR
- FXN: CollecTRI, DoRothEA, ENCODE-proximal, ExTRI, HOCOMOCO, JASPAR, PAZAR; PMID 19956589
- FXYD2: DoRothEA, ENCODE-proximal, PAZAR
- FXYD3: DoRothEA, ENCODE-distal, ENCODE-proximal, PAZAR
- FXYD7: DoRothEA, ENCODE-proximal, HOCOMOCO, PAZAR
- FZD2: DoRothEA, ENCODE-distal, PAZAR
- G6PC1: ENCODE-distal
- GAA: DoRothEA, ENCODE-proximal, PAZAR
- GABRR3: DoRothEA, ENCODE-proximal, PAZAR
- GALNT1 (polypeptide N-acetylgalactosaminyltransferase 1): DoRothEA, ENCODE-distal, PAZAR
- GALNT14: DoRothEA, ENCODE-proximal, PAZAR, ReMap
- GALNT6: CollecTRI, DoRothEA, DoRothEA-A, ORegAnno, PAZAR; PMID 22951020
- GALT: CollecTRI, DoRothEA, DoRothEA-A, ORegAnno, PAZAR; PMID 22951020
- GAPDH: DoRothEA, ENCODE-distal, PAZAR
- GAS7: CollecTRI, DoRothEA, DoRothEA-A, HOCOMOCO, JASPAR, ORegAnno, PAZAR, ReMap; PMID 22951020
- GASK1B: DoRothEA, ENCODE-proximal, PAZAR
- GATAD1: DoRothEA, ENCODE-proximal, PAZAR
- GBA1: ENCODE-proximal
- GBX1: DoRothEA, ENCODE-proximal, PAZAR
- GCLM: DoRothEA, ENCODE-proximal, HOCOMOCO, PAZAR
- GDF15: DoRothEA, ENCODE-proximal, PAZAR
- GDF5 (growth differentiation factor 5): DoRothEA, ENCODE-proximal, PAZAR
- GDF7: DoRothEA, ENCODE-proximal, PAZAR
- GEMIN4: ENCODE-proximal
- GFI1B: DoRothEA, ENCODE-distal, HOCOMOCO, JASPAR, PAZAR
- GFM1: DoRothEA, ENCODE-proximal, PAZAR
- GGNBP1: DoRothEA, ENCODE-proximal, PAZAR
- GGT7: ENCODE-proximal
- GGTLC2: ENCODE-distal
- GH1: ENCODE-proximal
- GIMAP4: ENCODE-distal
- GINS4: DoRothEA, ENCODE-proximal, PAZAR
- GJB3: ENCODE-distal
- GJB4: ENCODE-distal
- GLI1: DoRothEA, ENCODE-proximal, JASPAR, PAZAR
- GLIPR1L1: ENCODE-proximal
- GLTPD2: DoRothEA, ENCODE-distal, PAZAR
- GNA15 (G protein subunit alpha 15): DoRothEA, ENCODE-distal, PAZAR
- GNAI2: DoRothEA, ENCODE-proximal, HOCOMOCO, JASPAR, PAZAR
- GNAT1: DoRothEA, ENCODE-proximal, PAZAR
- GNB1 (G protein subunit beta 1): DoRothEA, PAZAR; PMID 20219941, 21795385
- GNPTAB: DoRothEA, ENCODE-proximal, JASPAR, PAZAR
- GOLPH3L: ENCODE-distal
- GOLT1A: DoRothEA, ENCODE-proximal, PAZAR
- GORASP2: DoRothEA, ENCODE-proximal, PAZAR
- GOSR1: DoRothEA, ENCODE-proximal, PAZAR
- GOT2: DoRothEA, ENCODE-proximal, PAZAR
- GP1BB (glycoprotein Ib platelet subunit beta): DoRothEA, ENCODE-proximal, PAZAR
- GPR132: DoRothEA, ENCODE-distal, PAZAR
- GPR153: DoRothEA, ENCODE-distal, PAZAR
- GPR156: DoRothEA, ENCODE-proximal, JASPAR, ORegAnno, PAZAR; PMID 22951020
- GPR157: DoRothEA, PAZAR; PMID 21795385
- GPR160: DoRothEA, ENCODE-proximal, PAZAR
- GPR162: DoRothEA, ENCODE-distal, PAZAR
- GPR3: DoRothEA, ENCODE-proximal, PAZAR
- GPR55: DoRothEA, ENCODE-distal, PAZAR
- GPR87: DoRothEA, ENCODE-distal, PAZAR
- GPRC5C: DoRothEA, ENCODE-distal, PAZAR
- GPRIN2: DoRothEA, ENCODE-proximal, PAZAR
- GPX2: ENCODE-distal
- GPX8: ENCODE-proximal
- GRAMD1C: DoRothEA, ENCODE-proximal, HOCOMOCO, JASPAR, PAZAR
- GREB1: DoRothEA, ENCODE-distal, PAZAR
- GRHL3: DoRothEA, ENCODE-distal, PAZAR
- GRIN2A: DoRothEA, ENCODE-proximal, PAZAR
- GRIN3A: CollecTRI, DoRothEA, DoRothEA-A, ORegAnno, PAZAR; PMID 22951020
- GRIN3B: DoRothEA, ENCODE-proximal, PAZAR
- GRK2: DoRothEA, ENCODE-proximal, HOCOMOCO, JASPAR, PAZAR
- GRK4: DoRothEA, ENCODE-proximal, PAZAR
- GRK5: DoRothEA, ENCODE-proximal, HOCOMOCO, PAZAR, ReMap
- GSC: DoRothEA, ENCODE-distal, PAZAR
- GSE1: DoRothEA, ENCODE-proximal, PAZAR, ReMap
- GSTA4: ENCODE-proximal
- GTF3C5: DoRothEA, ENCODE-proximal, PAZAR
- GTPBP2: DoRothEA, ENCODE-distal, PAZAR
- GUSBP1: ENCODE-proximal
- GYS1: DoRothEA, ENCODE-distal, ENCODE-proximal, PAZAR
- H1-1: ENCODE-distal
- H1-3: ENCODE-distal
- H1-6 (H1.6 linker histone, cluster member): ENCODE-distal
- H2AC6 (H2A clustered histone 6): ENCODE-distal
- H2AC8: DoRothEA, ENCODE-distal, PAZAR
- H2AX: DoRothEA, ENCODE-proximal, PAZAR
- H2BC18: DoRothEA, ENCODE-distal, PAZAR
- H2BC21: ENCODE-distal
- H2BC5: DoRothEA, ENCODE-distal, PAZAR
- H2BC6 (H2B clustered histone 6): ENCODE-distal
- H3C3: DoRothEA, ENCODE-distal, PAZAR
- H4C9: DoRothEA, ENCODE-distal, ENCODE-proximal, PAZAR
- H6PD: DoRothEA, PAZAR; PMID 21795385
- HAPLN1: DoRothEA, ENCODE-proximal, PAZAR
- HAPLN3: DoRothEA, ENCODE-proximal, PAZAR
- HCST: ENCODE-distal
- HDAC7: DoRothEA, ENCODE-distal, PAZAR, ReMap
- HDDC3: DoRothEA, ENCODE-proximal, PAZAR
- HEATR6: DoRothEA, ENCODE-proximal, PAZAR
- HEBP2: CollecTRI, DoRothEA, DoRothEA-A, HOCOMOCO, ORegAnno, PAZAR; PMID 22951020
- HECTD1: ARACNe-GTEx, DoRothEA, ENCODE-proximal, PAZAR
- HECW2: DoRothEA, ENCODE-distal, PAZAR, ReMap
- HEPACAM: DoRothEA, ENCODE-distal, PAZAR
- HEPH: DoRothEA, ENCODE-distal, PAZAR
- HERC5: DoRothEA, ENCODE-proximal, PAZAR
- HES3: DoRothEA, PAZAR; PMID 21795385
- HES4: DoRothEA, PAZAR; PMID 20219941, 21795385
- HES5: DoRothEA, PAZAR; PMID 20219941
- HEYL: DoRothEA, ENCODE-distal, PAZAR
- HIBCH: DoRothEA, ENCODE-proximal, PAZAR
- HIC1: DoRothEA, ENCODE-proximal, PAZAR
- HIF1AN: DoRothEA, ENCODE-proximal, PAZAR
- HINT3: DoRothEA, ENCODE-proximal, HOCOMOCO, JASPAR, PAZAR
- HLA-DMA: DoRothEA, ENCODE-distal, ENCODE-proximal, JASPAR, PAZAR
- HLA-DMB: DoRothEA, ENCODE-distal, PAZAR
- HLA-DPA1: DoRothEA, ENCODE-distal, PAZAR
- HLA-DPB1: DoRothEA, ENCODE-distal, PAZAR
- HLA-DQA1 (major histocompatibility complex, class II, DQ alpha 1): CollecTRI, DoRothEA, ENCODE-distal, ExTRI, PAZAR; PMID 18347100
- HLA-DQA2: ENCODE-distal
- HLA-DQB1 (major histocompatibility complex, class II, DQ beta 1): ENCODE-distal
- HLA-DRA: DoRothEA, ENCODE-distal, PAZAR
- HLA-DRB1: DoRothEA, ENCODE-distal, PAZAR
- HLCS: DoRothEA, ENCODE-proximal, PAZAR, ReMap
- HM13: DoRothEA, ENCODE-proximal, PAZAR, ReMap
- HMCN1: CollecTRI, DoRothEA, DoRothEA-A, ORegAnno, PAZAR; PMID 22951020
- HMSD: DoRothEA, ENCODE-distal, PAZAR
- HNRNPR: DoRothEA, ENCODE-distal, PAZAR
- HNRNPUL1: ARACNe-GTEx, DoRothEA, ENCODE-proximal, PAZAR
- HOMEZ: DoRothEA, ENCODE-proximal, PAZAR
- HOOK2: DoRothEA, ENCODE-proximal, PAZAR, ReMap
- HOXA5: DoRothEA, ENCODE-proximal, PAZAR
- HOXB5: ENCODE-proximal
- HOXB7: DoRothEA, ENCODE-proximal, PAZAR
- HOXC10: DoRothEA, ENCODE-distal, ENCODE-proximal, PAZAR
- HOXC5: DoRothEA, ENCODE-distal, ENCODE-proximal, PAZAR
- HOXC6: DoRothEA, ENCODE-distal, PAZAR
- HP: DoRothEA, ENCODE-distal, PAZAR
- HPCA (hippocalcin): DoRothEA, ENCODE-proximal, PAZAR
- HPD: DoRothEA, ENCODE-proximal, PAZAR
- HPN: DoRothEA, ENCODE-proximal, PAZAR
- HROB (homologous recombination factor with OB-fold): DoRothEA, ENCODE-proximal, PAZAR
- HS1BP3: CollecTRI, DoRothEA, DoRothEA-A, ENCODE-proximal, HOCOMOCO, JASPAR, ORegAnno, PAZAR; PMID 22951020
- HS3ST1: DoRothEA, ENCODE-proximal, PAZAR
- HSD3B7: DoRothEA, ENCODE-proximal, HOCOMOCO, JASPAR, PAZAR
- HSH2D: DoRothEA, ENCODE-distal, PAZAR
- HSPA5: CollecTRI, DoRothEA, DoRothEA-A, ORegAnno, PAZAR; PMID 22951020
- HSPA8: ENCODE-proximal
- HSPB6: ENCODE-distal
- HTR1B: DoRothEA, ENCODE-proximal, PAZAR
- HTRA1: DoRothEA, ENCODE-distal, PAZAR
- HVCN1: DoRothEA, ENCODE-distal, PAZAR
- HYCC1: DoRothEA, ENCODE-distal, PAZAR
- IARS1: DoRothEA, ENCODE-distal, PAZAR
- IBA57: DoRothEA, ENCODE-proximal, PAZAR
- ICAM3: DoRothEA, ENCODE-distal, PAZAR
- ID1: DoRothEA, ENCODE-proximal, PAZAR
- IDH1: DoRothEA, ENCODE-proximal, PAZAR
- IDH2: DoRothEA, ENCODE-distal, PAZAR
- IDO1: DoRothEA, ENCODE-distal, PAZAR
- IFFO1: DoRothEA, ENCODE-proximal, PAZAR
- IFI27: ENCODE-distal
- IFI6: DoRothEA, ENCODE-proximal, PAZAR
- IFT38: DoRothEA, ENCODE-proximal, PAZAR
- IFT46: DoRothEA, ENCODE-proximal, PAZAR
- IGF2: CollecTRI, DoRothEA, DoRothEA-A, ENCODE-proximal, ExTRI, GEREDB, HTRI, HTRIdb, PAZAR, TRRUST; PMID 12960026, 15143173, 18458536, 20639793, 20838620, 20966046, 21536749, 21812971 and 2 more
- IGFBP1: DoRothEA, ENCODE-distal, PAZAR
- IGFBP3: DoRothEA, ENCODE-proximal, PAZAR
- IGFBP4 (insulin like growth factor binding protein 4): DoRothEA, ENCODE-proximal, PAZAR
- IGFL1: DoRothEA, ENCODE-distal, PAZAR
- IGFL3: DoRothEA, ENCODE-distal, PAZAR
- IGFLR1: DoRothEA, ENCODE-distal, PAZAR
- IGLL5: DoRothEA, ENCODE-proximal, PAZAR
- IGSF1: DoRothEA, ENCODE-distal, PAZAR
- IGSF22: DoRothEA, ENCODE-proximal, PAZAR
- IGSF9 (immunoglobulin superfamily member 9): DoRothEA, ENCODE-proximal, PAZAR
- IKZF3: DoRothEA, ENCODE-distal, PAZAR
- IL12A (interleukin 12A): DoRothEA, ENCODE-proximal, PAZAR
- IL12RB1: DoRothEA, ENCODE-distal, PAZAR
- IL16: DoRothEA, ENCODE-distal, PAZAR, ReMap
- IL19: CollecTRI, DoRothEA, DoRothEA-A, ORegAnno, PAZAR; PMID 22951020
- IL1A: ENCODE-distal
- IL1B: ENCODE-distal
- IL21R: DoRothEA, ENCODE-distal, PAZAR
- IL2RG: ENCODE-distal
- IL33: DoRothEA, ENCODE-distal, PAZAR
- IL36G: DoRothEA, ENCODE-distal, PAZAR
- IL4I1: DoRothEA, ENCODE-distal, PAZAR
- IL6: DoRothEA, ENCODE-proximal, PAZAR
- INHBA: DoRothEA, ENCODE-proximal, PAZAR
- INHBE: DoRothEA, ENCODE-proximal, PAZAR
- INKA1: DoRothEA, ENCODE-proximal, PAZAR
- INKA2: DoRothEA, ENCODE-proximal, HOCOMOCO, JASPAR, PAZAR
- INSYN2B: ENCODE-proximal
- INTS1: DoRothEA, ENCODE-proximal, PAZAR
- INTS7: ARACNe-GTEx, DoRothEA, ENCODE-proximal, PAZAR
- INTS8: ARACNe-GTEx, DoRothEA, ENCODE-proximal, PAZAR
- IPO11: ARACNe-GTEx, DoRothEA, ENCODE-distal, PAZAR
- IPO13: CollecTRI, DoRothEA, ExTRI, PAZAR, TRRUST; PMID 23620300
- IPO9: DoRothEA, ENCODE-proximal, PAZAR
- IQGAP2: DoRothEA, ENCODE-proximal, PAZAR, ReMap
- IRAK2: CollecTRI, DoRothEA, ENCODE-proximal, ExTRI, NTNU.Curated, PAZAR, TRRUST; PMID 15670593
- IRF2: ARACNe-GTEx, DoRothEA, ENCODE-distal, PAZAR
- IRF2BP1: DoRothEA, ENCODE-proximal, PAZAR
- IRF9 (interferon regulatory factor 9): DoRothEA, ENCODE-proximal, PAZAR
- IRX4: DoRothEA, ENCODE-distal, PAZAR
- ISG15: DoRothEA, PAZAR; PMID 20219941
- ISM2 (isthmin 2): ENCODE-distal
- ITGA8: DoRothEA, ENCODE-proximal, PAZAR
- ITGAL: DoRothEA, ENCODE-distal, PAZAR
- ITGAX: DoRothEA, ENCODE-distal, PAZAR
- ITGB1BP1: ENCODE-distal
- ITGB4: DoRothEA, ENCODE-distal, PAZAR
- ITGB7: DoRothEA, ENCODE-distal, PAZAR
- ITPR1: DoRothEA, ENCODE-distal, PAZAR, ReMap
- JSRP1: DoRothEA, ENCODE-distal, PAZAR
- JUP: DoRothEA, ENCODE-distal, PAZAR
- KAT5: ARACNe-GTEx, DoRothEA, ENCODE-proximal, PAZAR
- KATNAL1: DoRothEA, ENCODE-distal, PAZAR
- KATNBL1: DoRothEA, ENCODE-proximal, HOCOMOCO, JASPAR, PAZAR
- KAZALD1: DoRothEA, ENCODE-proximal, PAZAR
- KAZN: DoRothEA, PAZAR, ReMap; PMID 21795385
- KCNAB1 (potassium voltage-gated channel subfamily A regulatory beta subunit 1): DoRothEA, ENCODE-proximal, PAZAR
- KCNAB2: DoRothEA, PAZAR, ReMap; PMID 21795385
- KCNH1: DoRothEA, ENCODE-proximal, PAZAR
- KCNH4: DoRothEA, ENCODE-proximal, PAZAR
- KCNJ6: DoRothEA, ENCODE-proximal, PAZAR
- KCNK5: DoRothEA, ENCODE-proximal, PAZAR
- KCNN4: DoRothEA, ENCODE-proximal, PAZAR
- KCTD18: ENCODE-proximal
- KCTD8: DoRothEA, ENCODE-proximal, PAZAR
- KDELR1: DoRothEA, ENCODE-proximal, PAZAR
- KDM3B (lysine demethylase 3B): ARACNe-GTEx, DoRothEA, ENCODE-proximal, PAZAR
- KHDRBS3: DoRothEA, ENCODE-proximal, PAZAR
- KHK: DoRothEA, ENCODE-proximal, HOCOMOCO, JASPAR, PAZAR
- KHNYN: DoRothEA, ENCODE-proximal, PAZAR
- KIAA0513: DoRothEA, ENCODE-distal, PAZAR
- KIAA0930: DoRothEA, ENCODE-distal, PAZAR
- KIF1B: DoRothEA, ENCODE-proximal, HOCOMOCO, JASPAR, PAZAR; PMID 21795385
- KIF22: DoRothEA, ENCODE-proximal, PAZAR
- KIFC1: DoRothEA, ENCODE-proximal, PAZAR
- KLF1: DoRothEA, ENCODE-distal, PAZAR
- KLHL22: DoRothEA, ENCODE-proximal, PAZAR
- KLHL3 (kelch like family member 3): DoRothEA, ENCODE-proximal, PAZAR
- KLHL30 (kelch like family member 30): DoRothEA, ENCODE-distal, PAZAR
- KLK8: ENCODE-distal
- KMT2B: ENCODE-proximal
- KMT2D: DoRothEA, ENCODE-proximal, PAZAR
- KPNB1: DoRothEA, ENCODE-distal, PAZAR
- KRT1: ENCODE-distal
- KRT17: ENCODE-distal
- KRT18 (keratin 18): DoRothEA, ENCODE-distal, PAZAR
- KRT4: ENCODE-distal
- KRT5 (keratin 5): DoRothEA, ENCODE-distal, PAZAR
- KRT6A: ENCODE-distal
- KRT6C: ENCODE-distal
- KRT7 (keratin 7): DoRothEA, ENCODE-distal, PAZAR
- KRT75: DoRothEA, ENCODE-distal, PAZAR
- KRT80: DoRothEA, ENCODE-distal, PAZAR
- KRT83: DoRothEA, ENCODE-proximal, PAZAR
- KRTCAP2: DoRothEA, ENCODE-proximal, PAZAR
- KRTDAP: DoRothEA, ENCODE-distal, PAZAR
- KSR1: CollecTRI, DoRothEA, DoRothEA-A, ORegAnno, PAZAR, ReMap; PMID 22951020
- L2HGDH: DoRothEA, ENCODE-proximal, PAZAR
- LAMA3: DoRothEA, ENCODE-distal, PAZAR
- LAMA4: DoRothEA, ENCODE-distal, PAZAR
- LAMA5 (laminin subunit alpha 5): DoRothEA, ENCODE-proximal, PAZAR
- LAMC3: DoRothEA, ENCODE-proximal, PAZAR
- LAMP1: ENCODE-distal
- LAPTM5 (lysosomal protein transmembrane 5): DoRothEA, ENCODE-distal, PAZAR
- LAT: ENCODE-distal
- LCN15: DoRothEA, ENCODE-proximal, PAZAR
- LCN8: DoRothEA, ENCODE-proximal, PAZAR
- LCP1: DoRothEA, ENCODE-distal, PAZAR
- LEF1 (lymphoid enhancer binding factor 1): DoRothEA, ENCODE-distal, PAZAR
- LGALS7B: DoRothEA, ENCODE-distal, PAZAR
- LGI4: DoRothEA, ENCODE-proximal, HOCOMOCO, JASPAR, PAZAR
- LGR5: DoRothEA, ENCODE-distal, PAZAR
- LGR6 (leucine rich repeat containing G protein-coupled receptor 6): DoRothEA, ENCODE-proximal, HOCOMOCO, JASPAR, PAZAR, ReMap
- LILRB1: ENCODE-distal
- LILRB3: ENCODE-proximal
- LIMK2: DoRothEA, ENCODE-proximal, PAZAR
- LINC00518: DoRothEA, ENCODE-proximal, PAZAR
- LINC00574: DoRothEA, ENCODE-proximal, PAZAR
- LINC01554: DoRothEA, ENCODE-proximal, PAZAR
- LINC02875: DoRothEA, ENCODE-proximal, PAZAR
- LINC02908: DoRothEA, ENCODE-proximal, PAZAR
- LINGO1: DoRothEA, ENCODE-proximal, PAZAR, ReMap
- LIPE (lipase E, hormone sensitive type): DoRothEA, ENCODE-proximal, PAZAR
- LLGL2: DoRothEA, ENCODE-proximal, PAZAR
- LMBRD1: DoRothEA, ENCODE-proximal, PAZAR
- LMO1: DoRothEA, ENCODE-proximal, PAZAR, ReMap
- LMTK2: DoRothEA, ENCODE-proximal, PAZAR
- LPAR2: ENCODE-distal
- LPIN3: CollecTRI, DoRothEA, DoRothEA-A, ENCODE-proximal, HOCOMOCO, JASPAR, ORegAnno, PAZAR; PMID 22951020
- LRIG2: DoRothEA, ENCODE-proximal, PAZAR
- LRP10: DoRothEA, ENCODE-proximal, PAZAR
- LRPPRC: DoRothEA, ENCODE-distal, PAZAR
- LRRC32: DoRothEA, ENCODE-distal, PAZAR
- LRRC37A3: DoRothEA, ENCODE-proximal, PAZAR
- LRRC46: ENCODE-proximal
- LRRC47: DoRothEA, PAZAR; PMID 20219941
- LRRC4C: DoRothEA, ENCODE-proximal, PAZAR
- LRRC59: CollecTRI, DoRothEA, DoRothEA-A, ENCODE-proximal, ORegAnno, PAZAR; PMID 22951020
- LRRC70: ENCODE-distal
- LRRC71: DoRothEA, ENCODE-proximal, PAZAR
- LRRK2: DoRothEA, ENCODE-distal, PAZAR
- LRRN3: DoRothEA, ENCODE-proximal, PAZAR
- LRRTM3: DoRothEA, ENCODE-proximal, PAZAR
- LSM11: DoRothEA, ENCODE-proximal, HOCOMOCO, PAZAR
- LSR: DoRothEA, ENCODE-distal, PAZAR
- LTB4R2 (leukotriene B4 receptor 2): DoRothEA, ENCODE-proximal, PAZAR
- LTBP2: DoRothEA, ENCODE-proximal, PAZAR, ReMap
- LTBP4: DoRothEA, ENCODE-proximal, PAZAR, ReMap
- LUZP4: DoRothEA, ENCODE-distal, PAZAR
- LXN: DoRothEA, ENCODE-proximal, PAZAR
- LY6G5C: DoRothEA, ENCODE-proximal, PAZAR
- LY86 (lymphocyte antigen 86): DoRothEA, ENCODE-distal, PAZAR
- LYL1: DoRothEA, ENCODE-distal, PAZAR
- LYPD3: DoRothEA, ENCODE-distal, PAZAR
- LYRM9: DoRothEA, ENCODE-proximal, HOCOMOCO, JASPAR, PAZAR
- LYZ: CollecTRI, ENCODE-distal, ExTRI, GEREDB; PMID 10480923, 10940558
- LZIC: ARACNe-GTEx, DoRothEA, PAZAR; PMID 21795385
- LZTR1: DoRothEA, ENCODE-proximal, PAZAR
- LZTS1: DoRothEA, ENCODE-distal, PAZAR
- MAGEA9B: ENCODE-distal
- MAGEC1: ENCODE-distal
- MAGEC2: ENCODE-distal
- MAML2: DoRothEA, ENCODE-proximal, PAZAR
- MAN1A1 (mannosidase alpha class 1A member 1): DoRothEA, ENCODE-distal, PAZAR
- MAP2: DoRothEA, ENCODE-proximal, PAZAR
- MAP2K1: DoRothEA, ENCODE-proximal, PAZAR
- MAP2K7: DoRothEA, ENCODE-proximal, PAZAR
- MAP3K5 (mitogen-activated protein kinase kinase kinase 5): DoRothEA, ENCODE-proximal, PAZAR
- MAP4K5: DoRothEA, ENCODE-proximal, PAZAR
- MAPK1 (mitogen-activated protein kinase 1): DoRothEA, ENCODE-proximal, PAZAR
- MAPK11: DoRothEA, ENCODE-proximal, PAZAR
- MAPK14: DoRothEA, ENCODE-proximal, PAZAR
- MAPK1IP1L: DoRothEA, ENCODE-proximal, PAZAR
- MAPK8IP3: DoRothEA, ENCODE-proximal, HOCOMOCO, PAZAR
- MAPKAPK3: DoRothEA, ENCODE-proximal, PAZAR
- MAPKBP1: DoRothEA, ENCODE-proximal, PAZAR
- MAPT (microtubule associated protein tau): DoRothEA, ENCODE-proximal, PAZAR
- MASP2: DoRothEA, PAZAR; PMID 21795385
- MAST1: DoRothEA, ENCODE-proximal, HOCOMOCO, PAZAR
- MATCAP2: DoRothEA, ENCODE-proximal, PAZAR
- MATN4: DoRothEA, ENCODE-proximal, PAZAR
